A KEGG ortholog group

Pathways:
NOD-like receptor signaling pathway (map04621)
Salmonella infection (map05132)

Functional classification:
KEGG Orthology (KO) > Brite Hierarchies > Protein families: metabolism > Peptidases and inhibitors
Enzymes > 3. Hydrolases > 3.4  Acting on peptide bonds (peptidases) > 3.4.22  Cysteine endopeptidases > 3.4.22.58  caspase-5
Peptidases and inhibitors > Cysteine peptidases > Family C14: caspase family

The ortholog described above: caspase 5
KEGG ortholog K04395
Symbol: CASP5
EC: 3.4.22.58

Genes in model organisms:
Homo sapiens (human): CASP5

References:
Kamada S et al. Caspase-4 and caspase-5, members of the ICE/CED-3 family of cysteine proteases, are CrmA-inhibitable proteases. Cell Death Differ 4:473-8 (1997) doi:10.1038/sj.cdd.4400268
Munday NA et al. Molecular cloning and pro-apoptotic activity of ICErelII and ICErelIII, members of the ICE/CED-3 family of cysteine proteases. J Biol Chem 270:15870-6 (1995) PMID:7797592
